[Ribosomal protein uS12]-3-methylthioaspartate
KEGG compound C20758
Also called: 3-(Methylsulfanyl)-L-aspartate-[ribosomal protein uS12]

Properties:
* Formula: C6H8N2O4SR2

Reactions:
* [Ribosomal protein uS12]-L-aspartate + Sulfur donor + 2 S-Adenosyl-L-methionine + Reduced acceptor <=> [Ribosomal protein uS12]-3-methylthioaspartate + S-Adenosyl-L-homocysteine + L-Methionine + 5'-Deoxyadenosine + Acceptor (R10652, EC 2.8.4.4)

Comment:
* Generic compound in reaction hierarchy

Cross-references:
* PubChem: 254741226
